N(6)-methyladenosine in U6 snRNA (cpd42485) in ModelSEED biochemistry

Formed in:
- S-Adenosyl-L-methionine + adenosine in U6 snRNA <=> S-Adenosyl-homocysteine + H+ + N(6)-methyladenosine in U6 snRNA (rxn53362)
Consumed in:
- O2 + 2-Oxoglutarate + N(6)-methyladenosine in U6 snRNA <=> CO2 + Succinate + Formaldehyde + adenosine in U6 snRNA (rxn54370)